Possible Homo sapiens genes, matched automatically to the figure's text: BCL2, SOD2, TXN

Caption: Roxadustat reduces oxidative stress by upregulating HIF. Left: Oxidative stress occurs when there is an imbalance between oxidative and antioxidative reactions. Bottom-Right: Roxadustat upregulates HIF, which reduces oxidative stress by upregulating two target genes (SOD2, Bcl2), glycolysis, and thioredoxin (TXN). Top-Right: ROS overproduction also increases HIF activity by upregulating the PI3K/AKT/ERK pathway, activates the NF/kB and TGF-β signaling pathways, and promotes the expression of HIF. Conversely, ROS can also reduce the HIF level by upregulating PHD enzymes or supplying excess oxygen.
Paper: Roxadustat: Not just for anemia. Xiaoyu Zhu, et al. Front Pharmacol. 2022;13:971795. PMC9465375, F4
Pathway figure: Roxadustat: Not just for anemia
